Pdk2: innate immunity interactions
Curated in InnateDB. Organism: Mus musculus.

- Egr2 interacts with Pdk2 (physical association; Pdk2 dna). chromatin immunoprecipitation assay, CD4-positive helper T cell, lymphoid tissue, PMID 23548837